Automatic matches of the figure's words to Homo sapiens gene names (unchecked): LTA, VWF, ADAM10

Caption: Recommended pathway to evaluate bleeding phenotypes in Waldenström macroglobulinemia, with treatment options. Blue: asymptomatic WM; red: symptomatic WM; green: therapy recommendations (Castillo et al 2019). ADAM10, a disintegrin and metalloproteinase 10; Ag, antigen; aPTT, activated partial thromboplastin time; BM, bone marrow; CBA, collagen binding assay; DOAC, direct oral anticoagulant; FBC, full blood count; FVIII, factor VIII; IgM, immunoglobulin M; LTA, light transmission aggregometry; PFA, platelet function analyzer; PT, prothrombin time; RBC, red blood cell; R:Co: ristocetin cofactor assay; ROTEM, rotational thromboelastometry; SE, side effect; sGPVI, soluble glycoprotein VI; TEG, thromboelastography; TKI, tyrosine kinase inhibitor; VWD, von Willebrand disease; VWF, von Willebrand factor.
Paper: Bleeding Propensity in Waldenström Macroglobulinemia: Potential Causes and Evaluation. Simone A. Brysland, et al. Thromb Haemost. 2022 Nov;122(11):1843-1857. PMC9626029, F4
Pathway figure: Bleeding Propensity in Waldenström Macroglobulinemia: Potential Causes and Evaluation
